Organism: Homo sapiens
Source: Baccin2019, location

Members (52):
- BGN, BMP7, C9JV77, CALR, CCN1, CCN2, CCN3, COL11A1, COL1A1, COL1A2, COL2A1, COL3A1, COL4A1, COL4A2, COL5A1, COL5A2, DAG1, DCN, EFEMP1, F2, FBN1, FGG, FN1, HSP90AA1, IBSP, LAMA1, LAMA2, LAMA5, LAMB2, LEFTY1, LEFTY2, LPL, MFGE8, MMP12, MMP2, MMP9, MYOC, NDP, NID1, NID2, NPNT, SERPING1, SLPI, SOST, TGM2, THBS2, TIMP1, TIMP3, TNC, VTN
- WNT2, ZP3

Category: ecm